HDAC8 mutation
KEGG variant 55869v1, Homo sapiens
Type: Loss of function
Gene: HDAC8  histone deacetylase 8

## Variations
mutations; OmimVar: 300269

## Networks
Chromosome cohesion and segregation (nt06512)

## Diseases
Cornelia de Lange syndrome (H00631)

## References
Deardorff MA et al. HDAC8 mutations in Cornelia de Lange syndrome affect the cohesin acetylation cycle. Nature 489:313-7 (2012) doi:10.1038/nature11316
